Relations of Homo sapiens SNORD126 in Comparative Toxicogenomics Database, through Pathway Commons

SNORD126 is affected by DDT [PMID 25014179]; valproic acid [PMID 29154799].